Reaction: H(+) + 2'-deoxycytidine + H2O = 2'-deoxyuridine + NH4(+)
Mass and charge balanced.
Compounds:
- H(+) (MNXM1; mnx:PROTON), H, charge 1, SMILES [H+]
- 2'-deoxycytidine (MNXM704; chebi:15698), C9H13N3O4, charge 0, SMILES NC1=NC(=O)N([C@H]2C[C@H](O)[C@@H](CO)O2)C=C1
- H2O (WATER; mnx:WATER), H2O, charge 0, SMILES [H]O[H]
- 2'-deoxyuridine (MNXM492; chebi:16450), C9H12N2O5, charge 0, SMILES O=C1C=CN([C@H]2C[C@H](O)[C@@H](CO)O2)C(=O)N1
- NH4(+) (MNXM729302; chebi:28938), H4N, charge 1, SMILES [H][N+]([H])([H])[H]

The same reaction in each source database:
- BiGG: Deoxyuridine + Ammonium = Deoxycytidine + H+ + H2O H2O
- BiGG: Ammonium + Deoxyuridine = H2O H2O + H+ + Deoxycytidine
- KEGG: Deoxycytidine + H2O <=> Deoxyuridine + Ammonia
- MetaCyc: H+ + H2O + 2'-deoxycytidine => 2'-deoxyuridine + ammonium
- Rhea: 2'-deoxycytidine + H2O + H(+) = 2'-deoxyuridine + NH4(+)
- SABIO-RK: H2O + 2'-Deoxycytidine = NH3 + 2'-Deoxyuridine
- ModelSEED: H2O + H+ + Deoxycytidine = NH3 + Deoxyuridine
- VMH: Water + h + Deoxycytidine => Ammonium + Deoxyuridine

Names: Deoxycytidine deaminase; Deoxycytidine deaminase, nuclear; deoxycytidine aminohydrolase; Deoxycytidine aminohydrolase; Cytidine aminohydrolase; Cytidine deaminase; Cytosine nucleoside deaminase; R02485; deoxycytidine deaminase; DCYTD; cytidine deaminase
EC numbers: 3.5.4.14 (Transferred entry: 3.5.4.5); 3.5.4.5 (cytidine deaminase)
Source identifiers: BiGG DCYTD, BiGG DCYTDn, KEGG R02485, MetaCyc CYTIDEAM-RXN, Rhea 13433, SABIO-RK 364, ModelSEED rxn01800, ModelSEED rxn30007, VMH DCYTD, VMH DCYTDn
MetaNetX MNXR97207
